MNXR114996: nitroquinoline-N-oxide reductase

Reaction: 2 NAD(P) + 4-(hydroxyamino)quinoline N-oxide + H2O = 2 NAD(P)H + 4-nitroquinoline N-oxide
Not balanced or not checked.
EC numbers: 1.7.1.9 (nitroquinoline-N-oxide reductase)

The same reaction in each source database:
- MetaCyc 1.7.1.9-RXN: 4-hydroxyaminoquinoline-N-oxide + 2 NAD(P)+ + H2O = 4-nitroquinoline-N-oxide + 2 NAD(P)H + 2 H+
- ModelSEED rxn17262 (nitroquinoline-N-oxide reductase; 1.7.1.9-RXN.c; 4-(hydroxyamino)quinoline N-oxide:NADP+ oxidoreductase; 4-nitroquinoline 1-oxide reductase; 4NQO reductase; NAD(P)H2:4-nitroquinoline-N-oxide oxidoreductase): H2O + 4-Hydroxyaminoquinoline N-oxide + 2 NAD-P-OR-NOP = 2 H+ + 4-Nitroquinoline 1-oxide + 2 NADH-P-OR-NOP
